Organism: Homo sapiens

Steps (the source gives no order; links and order are inferred where one step's product is used by another):

Step 1.
Reaction: NF-Y => NF-Y {active}
Compartment: nucleus
Catalysed by: RB (RB1)
Where:
  NF-Y = complex of NF-YC (NFYC), NF-YB (NFYB), NF-YA (NFYA)
  NF-Y {active} = complex of NF-YC (NFYC), NF-YB (NFYB), NF-YA (NFYA)
Leads to: step 2

Step 2. Gene expression
Product: hTERC
Positive regulators: NF-Y {active} [nucleus]

Step 3.
Reaction: SP1 => SP1 {active}
Compartment: nucleus
Catalysed by: RB (RB1)
Leads to: step 4

Step 4. Gene expression
Product: hTERC
Positive regulators: SP1 {active} [nucleus]

Step 5.
Reaction: SP3 => SP3 {active}
Compartment: nucleus
Catalysed by: RB (RB1)
Leads to: step 6

Step 6. Gene expression
Product: hTERC
Inhibitors (-): SP3 {active} [nucleus]

Participating genes (7): NFYA, NFYB, NFYC, RB1, SP1, SP3, TERC

These steps make up the pathway: overview of telomerase rna component gene hterc transcriptional regulation
BioCarta (as imported by the Pathway Interaction Database) tercpathway